# hydrogen:(acceptor) oxidoreductase
KEGG reaction R07182

Equation:
Hydrogen + Acceptor <=> Reduced acceptor

Compounds:
* Acceptor (C00028)
* Reduced acceptor (C00030)
* Hydrogen (C00282, H2)

Enzymes:
* hydrogenase (acceptor) (EC 1.12.99.6)

Cross-references:
* RHEA: 12119
